A biochemical reaction

Equation:
Daidzin + Malonyl-CoA <=> Malonyldaidzin + CoA

Compounds:
CoA (C00010, C21H36N7O16P3S)
Malonyl-CoA (C00083, C24H38N7O19P3S)
Daidzin (C10216, C21H20O9)
Malonyldaidzin (C16191, C24H22O12)

Substrate-product pairs:
CoA / Malonyl-CoA (RC00004)
Daidzin / Malonyldaidzin (RC00041)

Pathways:
Isoflavonoid biosynthesis (map00943)

The reaction described above: malonyl-CoA:isoflavone-7-O-beta-D-glucoside 6''-O-malonyltransferase
KEGG reaction R07721

Enzymes:
isoflavone-7-O-beta-glucoside 6''-O-malonyltransferase (EC 2.3.1.115)

Orthologs:
isoflavone 7-O-glucoside-6''-O-malonyltransferase (IF7MAT, K13264)
